ARL4A: pathway-derived functional interactions
Reactome functional interaction network. Organism: Homo sapiens.

- ARL4A acts on [catalysis] HTT.
- ARL4A is acted on by [expression control] CEBPB.
- ARL4A is functionally linked, without direction, to [same complex] ARFIP2.